Tn antigen (Homo sapiens): relations recorded in Recon X
Pathway Commons derived these pairs by rule from the database's reactions. Any PMIDs belong to those reactions, and may not test the pair.

Tn antigen is produced from UDP-N-acetyl-D-galactosamine(2-) [PMID 9765313, 10767557, 12417297, 12507512, 12634319, 15147861].
Tn antigen is used to produce N-acetyl-beta-D-glucosaminyl-(1->3)-N-acetyl-D-galactosaminyl group [PMID 11821425]; UDP(3-) [PMID 9915862, 11677243, 11821425]; UDP-N-acetyl-D-galactosamine(2-) [PMID 2174888, 2551294]; beta-D-galactosyl-(1->3)-N-acetyl-D-galactosaminyl group [PMID 11677243]; cytidine 5'-monophosphate(2-).
Tn antigen reacts with CMP-N-acetyl-beta-neuraminate(2-); UDP(3-) [PMID 2174888, 2551294]; UDP-D-galactose(2-) [PMID 11677243]; UDP-N-acetyl-D-galactosamine(2-); UDP-N-acetyl-alpha-D-glucosamine(2-) [PMID 9915862, 11821425].